Relations of Homo sapiens POC5 in Comparative Toxicogenomics Database, through Pathway Commons
Gene-to-gene relations here were derived automatically, often by joining two papers through a shared chemical. They need not mean that one gene acts on the other.

POC5 has its expression controlled by PPARA [PMID 19710929].
POC5 has its state changed by AQP7 [PMID 11972053, 32406909]; AQP9 [PMID 11972053, 19341753, 32406909]; AS3MT [PMID 28537708, 32406909]; CTSL [PMID 23968587, 32406909]; GSTO1 [PMID 16930657, 32406909]; PNP [PMID 12928150, 19248796, 32406909]; SLCO1B1 [PMID 16479312, 32406909].
POC5 is affected by (-)-epigallocatechin 3-gallate [PMID 22079256]; 17beta-estradiol [PMID 20106945]; N(alpha)-methyl-L-tryptophan [PMID 31054353]; Resveratrol [PMID 23557933]; aflatoxin B1 [PMID 27153756]; arsenite(3-) [PMID 32406909]; benzo[a]pyrene [PMID 27901495]; bisphenol A [PMID 29275510]; copper(II) sulfate [PMID 19549813]; cyclosporin A [PMID 20106945, 27989131]; methyl methanesulfonate [PMID 23649840]; paracetamol [PMID 22230336, 33387578]; pirinixic acid [PMID 19710929]; potassium chromate [PMID 22079256]; silicon dioxide [PMID 25895662]; sunitinib [PMID 31533062]; temozolomide [PMID 31758290]; thapsigargin [PMID 29453283]; valproic acid [PMID 15901671, 25979313, 29154799].
POC5 is in a complex with G3BP1.